NPHS2: pathway-derived functional interactions
Reactome functional interaction network. Organism: Homo sapiens.

- NPHS2 acts on [activation] TRPC6.
- NPHS2 acts on and is acted on by [activation] FYN.
- NPHS2 is functionally linked, without direction, to [same complex, shared input] CD2AP, GRB2, KIRREL1, NCK1, NCK2, NPHS1, PLCG1, WASL.